MicroRNAs regulating myogenesis via PI3K/Akt signaling
Overview of Genomic Insights into Chicken Growth Traits Based on Genome-Wide Association Study and microRNA Regulation. Zhenqiang Xu, et al. Curr Genomics. 2013 Apr;14(2):137-146. PMC3637678, F1

MicroRNAs regulating myogenesis via PI3K/Akt signaling. This schematic diagram is a reference for [-]. The dash arrows indicates the favorable pathway has not been well clarified. IGF-1: insulin-like growth factor 1; IGF-1R: insulin-like growth factor 1 receptor; AKTP: phospho-AKT; Foxo1a: forkhead box O1; Foxo3a: forkhead box O3; MEF2: myocyte enhancer factor-2; MRTF-A: myocardin-related transcription factor-A; SRF: serum response factor; PTEN: phosphatase and tensin homolog; PI3K: phosphoinositide-3-kinase; MyoD: myogenic differentiation 1.

Candidate Homo sapiens genes, from OCR of the figure and alias matching: PTEN, SRF, IGF1
Candidate Mus musculus genes, from OCR of the figure and alias matching: Pten, Srf, Mir486
